Organism: Escherichia coli O45:K1 (strain S88 / ExPEC)

Member: o-succinylbenzoate synthase, gene menC (ECS88_2412), UniProt B7MG29, EC 4.2.1.113
  (1R,6R)-6-hydroxy-2-succinyl-cyclohexa-2,4-diene-1-carboxylate = 2-succinylbenzoate + H2O [RHEA:10196]
  Cofactors: a divalent metal cation
  Evidence for the pathway: by sequence model
Member: 2-succinyl-5-enolpyruvyl-6-hydroxy-3-cyclohexene-1-carboxylate synthase, gene menD (ECS88_2415), UniProt B7MG32, EC 2.2.1.9
  isochorismate + 2-oxoglutarate + H(+) = 5-enolpyruvoyl-6-hydroxy-2-succinyl-cyclohex-3-ene-1-carboxylate + CO2 [RHEA:25593]
  Cofactors: Mg(2+), Mn(2+), thiamine diphosphate
  Evidence for the pathway: by sequence model
Member: 2-succinyl-6-hydroxy-2,4-cyclohexadiene-1-carboxylate synthase, gene menH (ECS88_2414), UniProt B7MG31, EC 4.2.99.20
  5-enolpyruvoyl-6-hydroxy-2-succinyl-cyclohex-3-ene-1-carboxylate = (1R,6R)-6-hydroxy-2-succinyl-cyclohexa-2,4-diene-1-carboxylate + pyruvate [RHEA:25597]
  Function: Catalyzes a proton abstraction reaction that results in 2,5-elimination of pyruvate from 2-succinyl-5-enolpyruvyl-6-hydroxy-3-cyclohexene-1-carboxylate (SEPHCHC) and the formation of 2-succinyl-6-hydroxy-2,4-cyclohexadiene-1-carboxylate (SHCHC).
  Evidence for the pathway: by sequence model

Sub-pathway: menaquinol from 1,4-dihydroxy-2-naphthoate
Step 2 of 2: Ubiquinone/menaquinone biosynthesis C-methyltransferase UbiE, gene ubiE (ECS88_4283), UniProt B7MHC0, EC 2.1.1.163, 2.1.1.201
  a 2-demethylmenaquinol + S-adenosyl-L-methionine = a menaquinol + S-adenosyl-L-homocysteine + H(+) [RHEA:42640]
  a 2-methoxy-6-(all-trans-polyprenyl)benzene-1,4-diol + S-adenosyl-L-methionine = a 5-methoxy-2-methyl-3-(all-trans-polyprenyl)benzene-1,4-diol + S-adenosyl-L-homocysteine + H(+) [RHEA:28286]
  Function: Methyltransferase required for the conversion of demethylmenaquinol (DMKH2) to menaquinol (MKH2) and the conversion of 2-polyprenyl-6-methoxy-1,4-benzoquinol (DDMQH2) to 2-polyprenyl-3-methyl-6-methoxy-1,4-benzoquinol (DMQH2).
  Evidence for the pathway: by sequence model

Pathway: menaquinone biosynthesis (quinol/quinone metabolism) in Escherichia coli O45:K1 (strain S88 / ExPEC).
